Organism: Saccharomyces cerevisiae S288C
EC: 4.1.99.12
General function: Involved in 3,4-dihydroxy-2-butanone-4-phosphate synthase activity
Specific function: Catalyzes the conversion of D-ribulose 5-phosphate to formate and 3,4-dihydroxy-2-butanone 4-phosphate

Pathways
Riboflavin metabolism (PW002443); Riboflavin metabolism (ec00740)

Metabolites
(2S)-2-Hydroxy-3-oxobutyl phosphate; Formic acid; 2-Hydroxy-3-oxobutyl phosphate; hydron; D-ribulose 5-phosphate

Gene Ontology
Function: lyase activity; carbon-carbon lyase activity; 3,4-dihydroxy-2-butanone-4-phosphate synthase activity; catalytic activity
Process: metabolic process; nitrogen compound metabolic process; riboflavin metabolic process; riboflavin biosynthetic process

References
PMID 9169867, PMID 17322287, PMID 14562106, PMID 17563356

Protein: 3,4-dihydroxy-2-butanone 4-phosphate synthase (RIB3, YDR487C, UniProt Q99258); also called DHBP synthase